L-valine biosynthesis in Helicobacter pylori (strain Shi470)

Class: Amino-acid biosynthesis

Sub-pathway: L-valine from pyruvate
Step 2 of 4: Ketol-acid reductoisomerase (NADP(+)), gene ilvC (HPSH_01715), UniProt B2USG1, EC 1.1.1.86
  (2R)-2,3-dihydroxy-3-methylbutanoate + NADP(+) = (2S)-2-acetolactate + NADPH + H(+) [RHEA:22068]
  (2R,3R)-2,3-dihydroxy-3-methylpentanoate + NADP(+) = (S)-2-ethyl-2-hydroxy-3-oxobutanoate + NADPH + H(+) [RHEA:13493]
  Cofactors: Mg(2+)
  Function: Involved in the biosynthesis of branched-chain amino acids (BCAA). Catalyzes an alkyl-migration followed by a ketol-acid reduction of (S)-2-acetolactate (S2AL) to yield (R)-2,3-dihydroxy-isovalerate. In the isomerase reaction, S2AL is rearranged via a Mg-dependent methyl migration to produce 3-hydroxy-3-methyl-2-ketobutyrate (HMKB). In the reductase reaction, this 2-ketoacid undergoes a metal-dependent reduction by NADPH to yield (R)-2,3-dihydroxy-isovalerate.
  Evidence for the pathway: by sequence model
